TNFA/TNFR1 signaling activates necroptosis and triggers apoptosis and inflammation
Biologic and Pathologic Aspects of Osteocytes in the Setting of Medication-Related Osteonecrosis of the Jaw (MRONJ). JI Aguirre, et al. Bone. ;153:116168-116168. PMC8478908, F2

TNFα/TNFR1 molecular signaling is explained in more detail. Other signals such as FASL/FAS, TRAIL/TRAIL, PAMPS, or LPS/TLR2/4 can also trigger necroptosis. TNFα is released during inflammatory conditions. (a) TNFα binds to TNFR1, inducing recruitment of TRADD, RIPK1, TRAF 2, TRAF5, cIAP 1/2, and other molecules to form Complex I. (b) Upon polyubiquitinated RIPK1 in Complex I, the TNFα/TNFR1 signaling can activate IKKs, which triggers the NF-kB signaling pathway cascade that leads to gene expression of pro-inflammatory cytokines and inflammation. (c) deubiquitination and activation of RIPK1 by CYLD lead to the formation of Complex II. (d) TRADD and RIPK1 become modified and dissociate from TNFR1. The liberated death domain(DD) of TRADD (and/or RIPK1) binds to FADD, resulting in RIPK cleavage, caspase-8 recruitment (forming Complex IIa), activation of Caspase 8, which results in Caspase 3 activation and apoptosis. e) Inactivation of Caspase-8 in Complex II leads to the phosphorylation and activation of RIPK1, RIPK3, and subsequent phosphorylation and activation of MLKL during the necrosome assembly (Complex IIb), oligomerization of MLKL monomer leads to induction of necroptosis.Abbreviations: TNF: tumor necrosis factor; TNFR1: TNF receptor 1; FAS: CD95/APO-1; FASL: FAS ligand; TRAIL: CD253 or TNFSF10; TRAILR1/2: TRAIL receptor 1/2; PAMPs: Pathogen-associated molecular patterns; LPS: lipopolysaccharide. TLR3/4, Toll-like receptors 3/4; TAK1: Transforming growth factor-β-activated kinase 1; TAB2: TGF-Beta Activated Kinase 1 (MAP3K7) binding protein 2; TAB3: TGF-Beta Activated Kinase 1 (MAP3K7) binding protein 3; IKKs: IKKα and IKKβ complex; NF-kB: nuclear factor kappa-light-chain-enhancer of activated B cells; P50:NF-κB1; P65: RelA; TRADD: TNFRSF1A-associated via death domain; RIPK: Receptor interacting serine/threonine kinase; TRAF: TNF receptor-associated factors; cIAP: Cellular inhibitor of apoptosis protein; CYLD: Deubiquitinase cylindromatosis; FADD: FAS-associated death domain; MLKL: mediator mixed-lineage kinase domain-like.

Possible Homo sapiens genes, matched automatically to the figure's text: TAB2, TAB3, TRAF2, TRADD, RIPK1, C2, CYLD, FAS, FADD, RIPK3, MLKL, TLR2, TLR4
